One subsystem of Published model T_Maritima, a genome-scale metabolic model of Thermotoga maritima MSB8: 2 reactions and 2 genes.
The model file names no subsystems; reactions are grouped by the subsystem or pathway that their identifiers have in BiGG, VMH, KEGG or MetaCyc, so a group may be only a fragment of its pathway.

- CO2 + H2O <-> H+ + Bicarbonate in the cytoplasm. HCO3 equilibration reaction (EC 4.2.1.1), encoded by S_0001.
- Butanoyl-CoA + Phosphate <-> Butanoyl phosphate + CoA in the cytoplasm. phosphate butyryltransferase (EC 2.3.1.19), encoded by TM_1755.

Genes: S_0001, TM_1755

Subsystem: Butanoate metabolism